Peptide-Antibiotics (cpd29538) in ModelSEED biochemistry

Formed in:
- Peptide-Antibiotics [outside] <=> Peptide-Antibiotics [inside] (rxn29078)